AT1G68270, probable acyl-activating enzyme 22 (Arabidopsis thaliana)

Lipid-related gene in the LIPID MAPS Proteome Database (LMP010958). Gene ID 843156. UniProt Q9C9G2.

Synonyms: T22E19.10; T22E19_10
Alternate names: probable acyl-activating enzyme 22
EC Number: 6.2.1.-
Function: May act as an acid--thiol ligase that activates carboxylic acids by forming acyl-CoAs. {ECO:0000250}.
Similarity: Belongs to the ATP-dependent AMP-binding enzyme family. {ECO:0000305}.
BioCyc pathways: benzoate biosynthesis I (CoA-dependent, beta-oxidative); benzoate degradation II (aerobic and anaerobic)
GO function: ligase activity (IEA)
GO process: fatty acid metabolic process (IEA)
Domains: AMP-binding enzyme C-terminal domain; AMP-dependent synthetase/ligase